Xrcc5 (MGI:MGI:104517)
GO-CAM causal activity model. Organism: Mus musculus.

Annotated activities:
- Xrcc5 acts causally upstream of or within positive regulation of neurogenesis [mutant phenotype: PMID 10716994]
- Xrcc5 acts causally upstream of or within hematopoietic stem cell differentiation (occurs in bone marrow; results in acquisition of features of hematopoietic stem cell) [mutant phenotype: PMID 17554309]
- Xrcc5 acts causally upstream of or within double-strand break repair [genetic interaction: PMID 12531011]
- Xrcc5 acts causally upstream of or within cell population proliferation (occurs in bone marrow; acts on population of hematopoietic stem cell) [mutant phenotype: PMID 17554309]
- Xrcc5 acts causally upstream of or within cellular response to leukemia inhibitory factor [expression pattern: PMID 20439489]
- Xrcc5 acts causally upstream of or within leptotene [mutant phenotype: PMID 17010969]
Other statements:
- Xrcc5 (located in cytoplasm) [direct assay: PMID 12604618]
- Xrcc5 (located in nucleus) [direct assay: PMID 12604618]